Transporters of the ER/Golgi and digestive vacuole membranes

Organism: Plasmodium falciparum 3D7
Source: Malaria Parasite Metabolic Pathways (MPMP)

Category: Physiology > Transporters of intracellular membranes

Roles in the map and the genes that fill them:
- AAC2: PF3D7_1037300 (ADP, ATP carrier protein 1, aac1)
- AAT1: PF3D7_0629500 (amino acid transporter aat1)
- ACT: PF3D7_1036800 (acetyl-CoA transporter, putative, ACT)
- ATP1: PF3D7_0516100 (cation-transporting ATPase 1)
- ATP6: PF3D7_0106300 (calcium-transporting ATPase, ATP6)
- ATP9: PF3D7_1348800 (E1-E2 ATPase, putative)
- CAX: PF3D7_0603500 (cation/H+ antiporter CAX)
- CRT: PF3D7_0709000 (chloroquine resistance transporter)
- CSC1: PF3D7_1250200 (csc1-like protein, putative)
- ENT2: PF3D7_0824400 (nucleoside transporter 2, NT2)
- FNT: PF3D7_0316600 (formate-nitrite transporter, FNT)
- GFT: PF3D7_0212000 (GDP-fructose:GMP antiporter, putative)
- H+-pump (ATP) V-type: PF3D7_0106100 (V-type proton ATPase subunit C, putative)
- H+-pump (ATP) V-type: PF3D7_0406100 (V-type proton ATPase subunit B)
- H+-pump (ATP) V-type: PF3D7_0519200 (V-type proton ATPase 16 kDa proteolipid subunit)
- H+-pump (ATP) V-type: PF3D7_0806800 (v-type proton atpase subunit a, putative)
- H+-pump (ATP) V-type: PF3D7_0934500 (V-type proton ATPase subunit E, putative)
- H+-pump (ATP) V-type: PF3D7_1140100 (V-type proton ATPase subunit F, putative)
- H+-pump (ATP) V-type: PF3D7_1306600 (V-type proton ATPase subunit H, putative)
- H+-pump (ATP) V-type: PF3D7_1311900 (V-type proton ATPase catalytic subunit A)
- H+-pump (ATP) V-type: PF3D7_1323200 (V-type proton ATPase subunit G, putative)
- H+-pump (ATP) V-type: PF3D7_1341900 (V-type proton ATPase subunit D, putative)
- H+-pump (ATP) V-type: PF3D7_1354400 (V-type proton ATPase 21 kDa proteolipid subunit, putative)
- H+-pump (ATP) V-type: PF3D7_1464700 (ATP synthase (C/AC39) subunit, putative)
- H+-pump (PPi) V-type: PF3D7_1456800 (V-type H(+)-translocating pyrophosphatase, putative, VP1)
- MDR1: PF3D7_0523000 (multidrug resistance protein 1. MDR1, IP3 receptor)
- MDR2: PF3D7_1447900 (multidrug resistance protein 2, MDR2)
- MFR4: PF3D7_0914700 (apicomplexan amino acid transporter apiat2, putative)
- MMgT: PF3D7_0306700 (ER membrane protein complex subunit 5, putative)
- NGT: PF3D7_0505300 (UDP-n-acetylglucosamine transporter, putative)
- NRAMP: PF3D7_0523800 (divalent metal transporter, putative)
- Sec61: PF3D7_0210000 (secretory complex protein 61 gamma subunit)
- SWEET: PF3D7_0216600 (Sugar transporter)
- UGT: PF3D7_1113300 (UDP-galactose transporter, putative, UGT)
- vacuolar transporter chaperone: PF3D7_1230200 (vacuolar transporter chaperone, putative, pseudogene)
- VIT: PF3D7_1223700 (vacuolar iron transporter. VIT)
- VP2: PF3D7_1235200 (V-type K+-independent H+-translocating inorganic pyrophosphatase, VP2)
